A KEGG ortholog group

Functional classification:
* KEGG Orthology (KO) > Brite Hierarchies > Protein families: genetic information processing > Transfer RNA biogenesis
* KEGG Orthology (KO) > Brite Hierarchies > RNA family > Non-coding RNAs
* Transfer RNA biogenesis > Prokaryotic type > 5'processing factors > Ribonucrease P
* Non-coding RNAs > Other prokaryotic RNA > Basic functional RNA

Name of this ortholog: RNase P catalytic RNA component
KEGG ortholog K01978
Symbol: rnpB

Genes in model organisms:
* Escherichia coli K-12 MG1655: rnpB
* Bacillus subtilis subsp. subtilis 168: rnpB
* Mycobacterium tuberculosis H37Rv: rnpB
* Pseudomonas aeruginosa PAO1: rnpB
* Synechocystis sp. PCC 6803: rnpB

References:
* Lee Y et al. Sites of initiation and pausing in the Escherichia coli rnpB (M1 RNA) transcript. J Biol Chem 264:5098-103 (1989) PMID:2466843
